Model for Pol E function in plant DDR
Function of the Plant DNA Polymerase Epsilon in Replicative Stress Sensing, a Genetic Analysis. José-Antonio Pedroza-García, et al. Plant Physiol. 2017 Mar;173(3):1735-1749. PMC5338674, F7

Model for Pol ε function in plant DDR. A, In the wild type, Pol ε catalytic subunit POL2A is involved in replication stress sensing; this leads to ATR-dependent activation of the WEE1 and SOG1 pathways, allowing the expression of genes involved in cell cycle arrest, DNA repair, and nucleotide biosynthesis, ultimately leading to fork stabilization and completion of DNA replication and cell survival. B, In pol2A mutants with point mutations affecting POL2A activity, the abnormal Pol ε subunit likely gums up replication, leading to constitutive replication stress and activating ATR. The WEE1 branch of the downstream pathway is essential to plant survival, whereas the SOG1 branch of the pathway is dispensable, but confers tolerance to replicative stress. SOG1 activation may also negatively regulate ATM signaling leading to enhanced sensitivity to DNA damaging agents. C, When accumulation of POL2A is reduced, Pol δ likely replaces it and replicates both DNA strands. In the absence of Pol ε, replicative stress signaling is not properly activated, which may lead to fork collapse and DNA lesions that can in turn activate ATM signaling and promote tolerance to DSB-inducing agents. In all panels, dashed arrows indicate putative pathways that remain to be molecularly identified.

Automatic matches of the figure's words to Homo sapiens gene names (unchecked): ATR, WEE1, ATM, RAD51, MT-RNR1, RNR1, BRCA1, PARP2
